MNXR198437: reaction in the MetaNetX namespace

Reaction: deoxyadlupulone + a reduced two electron carrier + O2 = adhumulone + Acceptor + H2O
Not balanced or not checked.
EC numbers: 1.14.99.M4

The same reaction in each source database:
- MetaCyc RXN-18452: deoxyadlupulone + dioxygen + a reduced two electron carrier => adhumulone + H2O + an oxidized electron carrier
